EC 2.1.1.328: N-demethylindolmycin N-methyltransferase

Class: Transferases (EC 2.-.-.-) > Transferring one-carbon groups (EC 2.1.-.-) > Methyltransferases (EC 2.1.1.-)
Reaction catalysed:
- N-demethylindolmycin + S-adenosyl-L-methionine = indolmycin + S-adenosyl-L-homocysteine + H(+)
Rhea reactions: N-demethylindolmycin + S-adenosyl-L-methionine = indolmycin + S-adenosyl-L-homocysteine + H(+) (RHEA:24726)
Comments:
- The enzyme, characterized from the bacterium Streptomyces griseus, catalyzes the ultimate reaction in the biosynthesis of indolmycin, an antibacterial drug that inhibits the bacterial EC 6.1.1.2.

Swiss-Prot proteins (1 in 1 organisms):
- Streptomyces griseus: ind7 (A0A0D4BSP3)
